# E6

Organism: Human papillomavirus type 16
Source: UbiBrowser, known E3 ligase substrates

E3 family: Other

Substrates (4):
- DLG1: PMID 22199232
- SIPA1L1: PMID 22199232
- KDM5C: PMID 25231954
- TP53: PMID 22199232
